Pathway: D-alanine degradation
Organism: Klebsiella aerogenes (Enterobacter aerogenes)

Class: Amino-acid degradation

Sub-pathway: NH(3) and pyruvate from D-alanine
Step 1 of 1: D-amino acid dehydrogenase, gene dadA, UniProt O30745, EC 1.4.99.-
  a D-alpha-amino acid + A + H2O = a 2-oxocarboxylate + AH2 + NH4(+) [RHEA:18125]
  Cofactors: FAD
